Reaction: Coenzyme A + 3-Oxooctanoyl-CoA <-> Acetyl-CoA + 3-Oxohexanoyl-CoA (SABIO-RK)
MetaNetX Reaction: MNXR131593

Caenorhabditis elegans: acetyl-CoA C-acyltransferase (EC 2.3.1.16), daf-22 (G5EDP2). Source: A second isoform of 3-ketoacyl-CoA thiolase found in Caenorhabditis elegans, which is similar to sterol carrier protein x but lacks the sequence of sterol carrier protein 2 (PMID 9151950).
  - 3-Oxooctanoyl-CoA + Coenzyme A => 3-Oxohexanoyl-CoA + Acetyl-CoA; rate law Ping Pong Bi Bi; recombinant; pH 8.3, 25 °C; Km(Coenzyme A) 7e-07 M, Vmax 0.001667 mol s^-1 g^-1, Km(3-Oxooctanoyl-CoA) 8e-05 M, concentration(Coenzyme A) 5e-05 M, concentration(3-Oxooctanoyl-CoA) 1.5e-05 M, concentration(unknown compound) 0.00038 mg/ml
Candida tropicalis: acetyl-CoA C-acyltransferase (EC 2.3.1.16), P33290. Source: Peroxisomal acetoacetyl-CoA thiolase and 3-ketoacyl-CoA thiolase from an n-alkane-utilizing yeast, Candida tropicalis: purification and characterization (PMID 2575092).
  - Coenzyme A + 3-Oxooctanoyl-CoA => 3-Oxohexanoyl-CoA + Acetyl-CoA; pH 8.3, 30 °C; Km(3-Oxooctanoyl-CoA) 8.8e-06 M, concentration(3-Oxooctanoyl-CoA) 2.5e-06 to 6e-05 M, concentration(Coenzyme A) 0.0001 M, Vmax 0.00125 mol s^-1 g^-1